4-O-[di(2R)-glycerylphospho]-N-acetyl-beta-D-mannosaminyl-(1->4)-N-acetyl-alpha-D-glucosaminyl di-trans,octa-cis-undecaprenyl diphosphate (cpd37440) in ModelSEED biochemistry

formula C77H128N2O27P4, charge -4; SMILES CC(=O)N[C@@H]1[C@H](O[C@H]2[C@H](O)[C@@H](NC(C)=O)[C@@H](OP(=O)([O-])OP(=O)([O-])OC/C=C(/C)CC/C=C(/C)CC/C=C(/C)CC/C=C(/C)CC/C=C(/C)CC/C=C(/C)CC/C=C(/C)CC/C=C(/C)CC/C=C(\C)CC/C=C(\C)CCC=C(C)C)O[C@@H]2CO)O[C@H](CO)[C@@H](OP(=O)([O-])OC[C@H](O)COP(=O)([O-])OC[C@H](O)CO)[C@@H]1O; InChIKey XTZSKDGCELJMAX-RVJRVLLYSA-J

Synonyms: 2-acetamido-4-O-(2-acetamido-2-deoxy-4-O-{[(2R)-3-({[(2R)-2,3-dihydroxypropoxy]phosphinato}oxy)-2-hydroxypropoxy]phosphinato}-beta-D-mannopyranosyl)-2-deoxy-1-O-{[({[(2Z,6Z,10Z,14Z,18Z,22Z,26Z,30Z,34E,38E)-3,7,11,15,19,23,27,31,35,39,43-undecamethyltetratetraconta-2,6,10,14,18,22,26,30,34,38,42-undecaen-1-yl]oxy}phosphinato)oxy]phosphinato}-alpha-D-glucopyranose

ChEBI 133867

Formed in:
- CDPglycerol + 4-O-[(2R)-glycerylphospho]-N-acetyl-beta-D-mannosaminyl-(1->4)-N-acetyl-alpha-D-glucosaminyl di-trans,octa-cis-undecaprenyl diphosphate <=> CMP + H+ + 4-O-[di(2R)-glycerylphospho]-N-acetyl-beta-D-mannosaminyl-(1->4)-N-acetyl-alpha-D-glucosaminyl di-trans,octa-cis-undecaprenyl diphosphate (rxn53034)
Consumed in:
- CDP-ribitol + 4-O-[di(2R)-glycerylphospho]-N-acetyl-beta-D-mannosaminyl-(1->4)-N-acetyl-alpha-D-glucosaminyl di-trans,octa-cis-undecaprenyl diphosphate <=> CMP + H+ + 4-O-[(D-ribitylphospho)(n)-di{(2R)-glycerylphospho}]-N-acetyl-beta-D-mannosaminyl-(1->4)-N-acetyl-alpha-D-glucosaminyl di-trans,octa-cis-undecaprenyl diphosphate (rxn48828)